Follistatin-related protein 3 (gene FSTL3, UniProt Q9EQC7, HMDBP14513); also called Follistatin-like protein 3, Follistatin-related gene protein

Organism: Mus musculus
Specific function: The secreted form is a binding and antagonizing protein for members of the TGF-beta family, such us activin, BMP2 and MSTN. Inhibits activin A-, activin B-, BMP2- and MSDT-induced cellular signaling; more effective on activin A than on activin B. Involved in bone formation; inhibits osteoclast differentiation. Involved in hematopoiesis; involved in differentiation of hemopoietic progenitor cells, increases hematopoietic cell adhesion to fibronectin and seems to contribute to the adhesion of hematopoietic precursor cells to the bone marrow stroma. The nuclear form is probably involved in transcriptional regulation via interaction with MLLT10 (By similarity).
Domains: Kazal_2 (PF07648), FOLN (PF09289)

Associated metabolites
TGF-beta

Gene Ontology
Biological process: hematopoietic progenitor cell differentiation; negative regulation of BMP signaling pathway; positive regulation of cell-cell adhesion; negative regulation of osteoclast differentiation; cellular response to metal ion; regulation of BMP signaling pathway; negative regulation of transmembrane receptor protein serine/threonine kinase signaling pathway; negative regulation of activin receptor signaling pathway; male gonad development; kidney development; lung development; spermatogenesis; multicellular organismal development; ossification; positive regulation of transcription from RNA polymerase II promoter; cell differentiation; regulation of transcription from RNA polymerase II promoter; adrenal gland development
Cellular component: neuron projection terminus; Golgi apparatus; nucleus; extracellular space; nucleoplasm; secretory granule
Molecular function: activin binding; fibronectin binding

References
PMID 15489334, PMID 11459787, PMID 11010968, PMID 17878677